MNXR198149: hydrogenobyrinic-acid-a,c-diamide:cobalt cobalt-ligase (ADP-forming)

Reaction: hydrogenobyrinate a,c-diamide (MNXM1370920) + ATP (MNXM3) + Co(2+) (MNXM90960) + H2O (WATER) = 4 H(+) (MNXM1) + ADP (MNXM40333) + Cob(II)yrinate diamide (MNXM741311) + phosphate (MNXM9)
Mass and charge balanced.
Compounds:
- hydrogenobyrinate a,c-diamide (MNXM1370920; metacycM:CPD-688), C45H58N6O12, charge -4, SMILES C/C1=C2/[NH2+][C@H]([C@H](CC(=O)[O-])[C@@]2(C)CCC(=O)[O-])[C@]2(C)N=C(/C(C)=C3\N=C(/C=C4\N=C1[C@@H](CCC(=O)[O-])C4(C)C)[C@@H](CCC(=O)[O-])[C@]3(C)CC(N)=O)[C@@H](CCC(=O)[O-])[C@]2(C)CC(N)=O
- ATP (MNXM3; chebi:30616), C10H12N5O13P3, charge -4, SMILES NC1=NC=NC2=C1N=CN2[C@@H]1O[C@H](COP(=O)([O-])OP(=O)([O-])OP(=O)([O-])[O-])[C@@H](O)[C@H]1O
- Co(2+) (MNXM90960; chebi:48828), Co, charge 2, SMILES [Co+2]
- H2O (WATER; mnx:WATER), H2O, charge 0, SMILES [H]O[H]
- H(+) (MNXM1; mnx:PROTON), H, charge 1, SMILES [H+]
- ADP (MNXM40333; chebi:456216), C10H12N5O10P2, charge -3, SMILES NC1=NC=NC2=C1N=CN2[C@@H]1O[C@H](COP(=O)([O-])OP(=O)([O-])[O-])[C@@H](O)[C@H]1O
- Cob(II)yrinate diamide (MNXM741311; seedM:cpd03914), C45H55CoN6O12, charge -5, SMILES CC1=C2N3C(=C(CCC(=O)[O-])[C@]2(C)CC(N)=O)C=C2[N+]4=C(C(C)=C5N6[C@H]([C@H](CC(=O)[O-])[C@@]5(C)CCC(=O)[O-])[C@]5(C)[N+](=C1[C@@H](CCC(=O)[O-])[C@]5(C)CC(N)=O)[Co-2]364)[C@@H](CCC(=O)[O-])C2(C)C
- phosphate (MNXM9; chebi:43474), HO4P, charge -2, SMILES [H]OP(=O)([O-])[O-]
EC numbers: 6.6.1.2 (cobaltochelatase)

The same reaction in each source database:
- KEGG R05227 (hydrogenobyrinic-acid-a,c-diamide:cobalt cobalt-ligase (ADP-forming)): Hydrogenobyrinate a,c diamide + Cobalt ion + ATP + H2O <=> Cob(II)yrinate a,c diamide + Orthophosphate + ADP + H+
- MetaCyc R342-RXN: hydrogenobyrinate a,c-diamide + Co2+ + ATP + H2O => 3 H+ + cob(II)yrinate a,c-diamide + ADP + phosphate
